L-fucose degradation in Salmonella paratyphi A (strain ATCC 9150 / SARB42)

Class: Carbohydrate degradation

Sub-pathway: L-lactaldehyde and glycerone phosphate from L-fucose
Step 1 of 3: L-fucose isomerase, gene fucI (SPA2840), UniProt Q5PEK9, EC 5.3.1.25
  L-fucose = L-fuculose [RHEA:17233]
  Cofactors: Mn(2+)
  Location: Cytoplasm
  Evidence for the pathway: by sequence model
